Receptor: IL31RA
Organism: Homo sapiens
Protein name: Interleukin-31 receptor subunit alpha

Ligands in cell-cell communication lists:
1. IL31 (Interleukin-31): listed by CellTalkDB, ConnectomeDB2025, Guide to Pharmacology (via LIANA), HPMR (via LIANA), LRdb, NicheNet v1, NicheNet v2, OmniPath ligrecextra, Ramilowski 2015, connectomeDB2020, iTALK; secreted ligand; literature supported; stimulation; cytokine; PMID 15184896, 15194700, 23331499